MNXR158566: Carnitine O-Palmitoyltransferase

Reaction: (11Z)-eicosenoyl-CoA + (R)-carnitine = CoA + Eicosenoylcarnitine(9)
Mass and charge balanced.
Compounds:
- (11Z)-eicosenoyl-CoA (MNXM1103876; chebi:74069), C41H68N7O17P3S, charge -4, SMILES CCCCCCCC/C=C\CCCCCCCCCC(=O)SCCNC(=O)CCNC(=O)[C@H](O)C(C)(C)COP(=O)([O-])OP(=O)([O-])OC[C@H]1O[C@@H](N2C=NC3=C2N=CN=C3N)[C@H](O)[C@@H]1OP(=O)([O-])[O-]
- (R)-carnitine (MNXM1105737; chebi:16347), C7H15NO3, charge 0, SMILES C[N+](C)(C)C[C@H](O)CC(=O)[O-]
- CoA (MNXM727276; chebi:57287), C21H32N7O16P3S, charge -4, SMILES CC(C)(COP(=O)([O-])OP(=O)([O-])OC[C@H]1O[C@@H](N2C=NC3=C2N=CN=C3N)[C@H](O)[C@@H]1OP(=O)([O-])[O-])[C@@H](O)C(=O)NCCC(=O)NCCS
- Eicosenoylcarnitine(9) (MNXM744578; biggM:M01777), C27H51NO4, charge 0, SMILES CCCCCCCCCC/C=C\CCCCCCCC(=O)OC(CC(=O)[O-])C[N+](C)(C)C

The same reaction in each source database:
- BiGG HMR_2684 (Carnitine O-Palmitoyltransferase): Coenzyme A + Eicosenoylcarnitine(9) = L-Carnitine + 11-cis-eicosenoyl-CoA
- BiGG HMR_2686 (Carnitine O-Acetyltransferase): Coenzyme A + Eicosenoylcarnitine(9) = L-Carnitine + 11-cis-eicosenoyl-CoA
